brilliant blue
Caenorhabditis elegans, Comparative Toxicogenomics Database, MeSH C006796

Effects on cell and tissue processes:
- [bisphenol A affects intestinal epithelial structure maintenance] which results in increased secretion of brilliant blue, in Intestines (PMID 37332356)
- bushen huoxue inhibits the reaction [[bisphenol A affects intestinal epithelial structure maintenance] which results in increased secretion of brilliant blue], in Intestines (PMID 37332356)
